Phenylalanine metabolism in Yarrowia lipolytica CLIB122
Subsystem of OptFlux repository model iYali4, a genome-scale metabolic model of Yarrowia lipolytica CLIB122. It holds 1 reaction and 3 genes.

1. phenylpyruvate decarboxylase (854), EC 4.1.1.43
   H+_p+1 + keto-phenylpyruvate_C9H7O3 => carbon dioxide_CO2 + phenylacetaldehyde_C8H8O  (cytoplasm)
   Genes: YALI0D10131g or YALI0C00253g or YALI0D06930g